mmu-miR-7578
Mus musculus, miRTarBase

Content: experimentally tested microRNA to target interactions; genes are those of the organism named

Repressed targets with strong evidence (1):
- Egr1 (early growth response 1): Luciferase reporter assay (site ggucagauggaagaucucagagccaag, cuucagcugccugaaacagccaug); PMID 23184950
